Transport systems of one family in the Transporter Classification Database (Putative transport proteins).

Substrates: protein

Substrates: protein

This is The FtsH AAA(+) Zinc metaloprotease (FtsH) Family (TC 9.B.307).